Organism: Mus musculus

Ligands in cell-cell communication lists:
- Areg (Amphiregulin): listed by Baccin 2020, Cain 2020, CellChatDB v2, CellTalkDB, ConnectomeDB2025, Ding 2016, NicheNet v1, OmniPath ligrecextra, Skelly 2018, Yuzwa 2016; EGF signalling; secreted signaling; KEGG: mmu04012; inferred from the human pair; stimulation; Cytokine; membrane ligand; curators' verdict: not expressed; PMID 25086039, 24463227, 7929459, 29349588, 10085134, 2466334, 10209155, 21071413, 23762360, 22260327, 16713569, 18951974, 23331499, 20513444
- Btc (Probetacellulin): listed by Baccin 2020, Cain 2020, CellChatDB v2, CellTalkDB, ConnectomeDB2025, Ding 2016, NicheNet v1, OmniPath ligrecextra, Skelly 2018, Yuzwa 2016; EGF signalling; secreted signaling; KEGG: mmu04012; stimulation; GrowthFactor; both ligand; curators' verdict: not expressed; PMID 27635238, 21897861, 8144591, 9528863, 23382875, 10209155, 24440602, 14967450, 15163624, 23331499
- Egf (Pro-epidermal growth factor): listed by Baccin 2020, Cain 2020, CellChatDB v2, CellTalkDB, ConnectomeDB2025, Ding 2016, NicheNet v1, OmniPath ligrecextra, Skelly 2018, Yuzwa 2016; EGF signalling; secreted signaling; KEGG: mmu04012; stimulation; GrowthFactor; membrane ligand; curators' verdict: not expressed; PMID 27635238, 10348342, 10788520, 11228164, 12093292, 12297050, 12620237, 15620700, 16274239, 6289330, 9837959, 28129778, 18253097, 3494473, 23527104, 25241761, 26079946, 21822280, 25860930, 11684674, 26280537, 15837620, 10970856, 9135143, 16729043, 19135477, 24273605, 26456120, 22439932, 18762250, 24244711, 26246598, 34991250, 19168569, 27387652, 19531499, 25453753, 22216880, 25003232, 19129184, 18270696, 19531623, 31178865, 34846302, 23597562, 20458382, 12771140, 24582885, 27463710, 19895983, 18320059, 25301722, 10085134, 26821125, 22260327, 21311755, 27495374, 17697999, 21303971, 16843263, 8663535, 21532939, 26489763, 26921391, 31952541, 10209155, 9725626, 22703031, 17081983, 20953304, 22388103, 23912460, 30644388, 27462018, 20813200, 2790960, 21858221, 15708576, 12648462, 21071413, 17145710, 11728421, 25080504, 20837704, 24709886, 15950906, 22231447, 15453638, 33096942, 22745586, 35232398, 23951353, 25158675, 8639530, 32217102, 28988771, 30083275, 24096486, 30197274, 25321192, 23950932, 14568001, 26942872, 34748042, 23613900, 27564112, 23185569, 34025398, 23262208, 33788613, 8420971, 36781849, 18427122, 21439278, 30120256, 17575160, 25174397, 32540611, 26006730, 15958209, 23027125, 18271526, 33202923, 21649524, 17971399, 8413296, 24967966, 19766894, 11116185, 23349873, 26568478, 23331499, 29617357, 17563729, 19166869, 21107857, 21722395
- Epgn (Epigen): listed by Baccin 2020, Cain 2020, CellChatDB v2, CellTalkDB, ConnectomeDB2025, Ding 2016, LIANA mouse consensus, NicheNet v1, OmniPath ligrecextra, Skelly 2018; EPGN signalling; cell-cell contact; inferred from the human pair; stimulation; GrowthFactor; membrane ligand; curators' verdict: not expressed; PMID 27298358, 27635238, 28988771, 20513444
- Ereg (Proepiregulin): listed by Baccin 2020, Cain 2020, CellChatDB v2, CellTalkDB, ConnectomeDB2025, Ding 2016, NicheNet v1, OmniPath ligrecextra, Skelly 2018, Yuzwa 2016; EGF signalling; secreted signaling; KEGG: mmu04012; inferred from the human pair; stimulation; GrowthFactor; secreted ligand; curators' verdict: not expressed; PMID 27635238, 9419975, 8626392, 36202915, 36781849, 28988771, 35140400, 20513444
- Hbegf (Proheparin-binding EGF-like growth factor): listed by Baccin 2020, Cain 2020, CellChatDB v2, CellTalkDB, ConnectomeDB2025, Ding 2016, NicheNet v1, OmniPath ligrecextra, Skelly 2018, Yuzwa 2016; EGF signalling; secreted signaling; KEGG: mmu04012; inferred from the human pair; stimulation; GrowthFactor; both ligand; curators' verdict: correct; PMID 17472728, 9135143, 11228164, 12725245, 23888518, 28943431, 19531065, 30071291, 14967450, 22529914, 19373441, 29274275, 28988771, 10209155, 27642633, 12097488, 12621152, 23331499
- Tgfa (Protransforming growth factor alpha): listed by Baccin 2020, Cain 2020, CellChatDB v2, CellTalkDB, ConnectomeDB2025, Ding 2016, NicheNet v1, OmniPath ligrecextra, Skelly 2018, Yuzwa 2016; EGF signalling; secreted signaling; KEGG: mmu04012; inferred from the human pair; stimulation; GrowthFactor; both ligand; curators' verdict: correct; PMID 11350724, 16532035, 12297049, 3018723, 24658140, 17145710, 12648464, 23155381, 8663070, 27635238, 16585207, 25402006, 34991250, 28988771, 10209155, 31980649, 34846302, 23331499, 10775655, 21722395
- Tnc (Tenascin): listed by Baccin 2020, Cain 2020, CellTalkDB, ConnectomeDB2025, LIANA mouse consensus, NicheNet v1, OmniPath ligrecextra, Skelly 2018; inferred from the human pair; predicted; stimulation; ecm ligand; curators' verdict: correct; PMID 31407063, 11470832
- Amh (Anti-Muellerian hormone): listed by Baccin 2020, Cain 2020, ConnectomeDB2025, LIANA mouse consensus, NicheNet v1, Skelly 2018, Yuzwa 2016; inferred from the human pair; predicted; secreted ligand; curators' verdict: not expressed; PMID 8596488
- Anxa1 (Annexin A1): listed by Baccin 2020, Cain 2020, LIANA mouse consensus, NicheNet v1, OmniPath ligrecextra, Skelly 2018; predicted; membrane ligand; curators' verdict: incorrect; PMID 15581623, 20029029, 24189400, 31980649
- Cdh1 (Cadherin-1): listed by Baccin 2020, Cain 2020, CellTalkDB, LIANA mouse consensus, NicheNet v1, Skelly 2018; predicted; membrane ligand; curators' verdict: not expressed; PMID 29093447, 29487179, 10969083
- Dcn (Decorin): listed by Baccin 2020, Cain 2020, ConnectomeDB2025, LIANA mouse consensus, OmniPath ligrecextra, Skelly 2018; inferred from the human pair; inhibition; ecm ligand; curators' verdict: correct; PMID 12105206, 9988678, 12105207, 23350913
- Efemp1 (EGF-containing fibulin-like extracellular matrix protein 1): listed by Baccin 2020, Cain 2020, ConnectomeDB2025, LIANA mouse consensus, OmniPath ligrecextra, Skelly 2018; inferred from the human pair; GrowthFactor; ecm ligand; curators' verdict: correct; PMID 19804359
- Icam1 (Intercellular adhesion molecule 1): listed by Baccin 2020, Cain 2020, LIANA mouse consensus, NicheNet v1, OmniPath ligrecextra, Skelly 2018; predicted; stimulation; membrane ligand; curators' verdict: incorrect; PMID 16799092, 17145710
- L1cam (Neural cell adhesion molecule L1): listed by Baccin 2020, Cain 2020, ConnectomeDB2025, LIANA mouse consensus, NicheNet v1, Skelly 2018; inferred from the human pair; predicted; membrane ligand; curators' verdict: incorrect; PMID 22815787
- Spink1 (Serine protease inhibitor Kazal-type 1): listed by Baccin 2020, Cain 2020, CellTalkDB, ConnectomeDB2025, OmniPath ligrecextra, Skelly 2018; inferred from the human pair; secreted ligand; curators' verdict: not expressed; PMID 21368222, 30333494, 33916984
- Hsp90aa1 (Heat shock protein HSP 90-alpha): listed by Cain 2020, CellTalkDB, LIANA mouse consensus, OmniPath ligrecextra, Skelly 2018; PMID 22952420, 24658140, 18199556, 20029029, 24189400, 16024644, 12006493, 12471035, 23956138, 25402006, 31980649, 35512704, 16849543
- Nrg4 (Pro-neuregulin-4, membrane-bound isoform): listed by Cain 2020, LIANA mouse consensus, NicheNet v1, OmniPath ligrecextra, Skelly 2018; predicted; PMID 32196115
- Vcan (Versican core protein): listed by Baccin 2020, Cain 2020, CellTalkDB, LIANA mouse consensus, Skelly 2018; ecm ligand; curators' verdict: correct; PMID 16045811, 23449934
- Zp3 (Zona pellucida sperm-binding protein 3): listed by Cain 2020, CellTalkDB, LIANA mouse consensus, OmniPath ligrecextra, Skelly 2018; PMID 22577141
- Bcan (Brevican core protein): listed by Cain 2020, LIANA mouse consensus, OmniPath ligrecextra, Skelly 2018; PMID 32196115
- Camp (Cathelicidin antimicrobial peptide): listed by Cain 2020, LIANA mouse consensus, OmniPath ligrecextra, Skelly 2018; stimulation; PMID 26527065
- Fgf1 (Fibroblast growth factor 1): listed by Cain 2020, LIANA mouse consensus, OmniPath ligrecextra, Skelly 2018; stimulation; PMID 32196115
- Fgf13 (Fibroblast growth factor 13): listed by Cain 2020, LIANA mouse consensus, OmniPath ligrecextra, Skelly 2018; stimulation; PMID 32196115
- Fgl1 (Fibrinogen-like protein 1): listed by Baccin 2020, Cain 2020, LIANA mouse consensus, Skelly 2018; secreted ligand; curators' verdict: not expressed
- Gnai2 (Guanine nucleotide-binding protein G(i) subunit alpha-2): listed by Cain 2020, LIANA mouse consensus, OmniPath ligrecextra, Skelly 2018; PMID 11286993
- Lrig1 (Leucine-rich repeats and immunoglobulin-like domains protein 1): listed by CellTalkDB, ConnectomeDB2025, LIANA mouse consensus, OmniPath ligrecextra; inferred from the human pair; PMID 23581227, 24665737, 16847455, 15282549, 18542056, 15345710
- Ang (Angiogenin): listed by CellTalkDB, ConnectomeDB2025, LIANA mouse consensus; inferred from the human pair; PMID 30449278, 29606349
- Calm1 (Calmodulin-1): listed by Cain 2020, NicheNet v1, OmniPath ligrecextra; predicted; PMID 24658140, 20029029, 19527647, 17145710, 21115073, 12359306, 16799092, 14960328, 11853560, 25402006, 12153558, 23220022
- Mif (Macrophage migration inhibitory factor): listed by ConnectomeDB2025, LIANA mouse consensus, NicheNet v1; inferred from the human pair; predicted; PMID 26280537
- Nrg1 (Pro-neuregulin-1, membrane-bound isoform): listed by CellTalkDB, NicheNet v1, Yuzwa 2016; predicted; PMID 30327588
- S100a4 (Protein S100-A4): listed by CellTalkDB, ConnectomeDB2025, LIANA mouse consensus; inferred from the human pair; PMID 30083275
- Vegfa (Vascular endothelial growth factor A, long form): listed by Cain 2020, LIANA mouse consensus, Skelly 2018
- Ccn2 (CCN family member 2): listed by CellTalkDB, ConnectomeDB2025; inferred from the human pair; PMID 23929714
- Ceacam1 (Cell adhesion molecule CEACAM1): listed by LIANA mouse consensus, NicheNet v1; predicted
- Cmtm8 (CKLF-like MARVEL transmembrane domain-containing protein 8): listed by NicheNet v1, Yuzwa 2016; predicted
- Efnb1 (Ephrin-B1): listed by CellTalkDB, NicheNet v1; predicted; PMID 23811940
- Gmfb (Glia maturation factor beta): listed by NicheNet v1, Yuzwa 2016; predicted
- Gpnmb (Transmembrane glycoprotein NMB): listed by ConnectomeDB2025, NicheNet v1; inferred from the human pair; predicted; PMID 33706413
- Grn (Progranulin): listed by LIANA mouse consensus, NicheNet v1; predicted
- Gstp2 (Glutathione S-transferase P 2): listed by LIANA mouse consensus, NicheNet v1; predicted
- Lrig2 (Leucine-rich repeats and immunoglobulin-like domains protein 2): listed by ConnectomeDB2025, LIANA mouse consensus; inferred from the human pair; PMID 25353163
- Nrg3 (Pro-neuregulin-3, membrane-bound isoform): listed by ConnectomeDB2025, LIANA mouse consensus; inferred from the human pair; PMID 9772300
- St6gal1 (Beta-galactoside alpha-2,6-sialyltransferase 1): listed by ConnectomeDB2025, LIANA mouse consensus; inferred from the human pair; PMID 29402301
- Tgfb1 (Transforming growth factor beta-1 proprotein): listed by LIANA mouse consensus, NicheNet v1; predicted
- Wnt9a (Protein Wnt-9a): listed by CellTalkDB, ConnectomeDB2025; inferred from the human pair; PMID 31110287
- A0A0R4IZW5: listed by OmniPath ligrecextra; PMID 24658140, 10969083, 17548604, 14681060, 24189400, 25241761, 25402006, 31980649, 25468996
- A0A0R4J0E1: listed by OmniPath ligrecextra; PMID 24768768
- A0A8Q0P8A2: listed by OmniPath ligrecextra; PMID 8596488
- AREGB: listed by Yuzwa 2016
- Alcam (CD166 antigen): listed by NicheNet v1; predicted
- Apob (Apolipoprotein B-100): listed by NicheNet v1; predicted
- App (Amyloid-beta precursor protein): listed by NicheNet v1; predicted
- Arf4 (ADP-ribosylation factor 4): listed by OmniPath ligrecextra; PMID 12446727
- Avp (Vasopressin-neurophysin 2-copeptin): listed by NicheNet v1; predicted
- B7ZCD3: listed by OmniPath ligrecextra; PMID 22815787, 14718570
- Calm2 (Calmodulin-2): listed by Cain 2020
- Calm3 (Calmodulin-3): listed by Cain 2020
- Calr (Calreticulin): listed by NicheNet v1; predicted
- Cdh5 (Cadherin-5): listed by NicheNet v1; predicted
- Ceacam2 (Cell adhesion molecule CEACAM2): listed by LIANA mouse consensus
- Cntf (Ciliary neurotrophic factor): listed by LIANA mouse consensus
- Cntn2 (Contactin-2): listed by NicheNet v1; predicted
- Copa (Coatomer subunit alpha): listed by NicheNet v1; predicted
- Cripto (Teratocarcinoma-derived growth factor): listed by OmniPath ligrecextra
- Ctgf: listed by NicheNet v1; predicted
- Ctnnb1 (Catenin beta-1): listed by Ding 2016
- Dsg2 (Desmoglein-2): listed by NicheNet v1; predicted
- E0CZC0: listed by OmniPath ligrecextra; PMID 16045811
- EPG: listed by Yuzwa 2016
- Fn1 (Fibronectin): listed by NicheNet v1; predicted
- Gdf15 (Growth/differentiation factor 15): listed by CellTalkDB; PMID 24554716
- Gm3934: listed by LIANA mouse consensus
- Gstp1 (Glutathione S-transferase P 1): listed by LIANA mouse consensus
- H2-Bl: listed by NicheNet v1; predicted
- Hdgfl3 (Hepatoma-derived growth factor-related protein 3): listed by Yuzwa 2016
- Hebp1 (Heme-binding protein 1): listed by NicheNet v1; predicted
- Hsp90b1 (Endoplasmin): listed by NicheNet v1; predicted
- Il6 (Interleukin-6): listed by CellTalkDB; PMID 9162741
- Itgb2 (Integrin beta-2): listed by NicheNet v1; predicted
- Lgals3 (Galectin-3): listed by NicheNet v1; predicted
- Lrsam1 (E3 ubiquitin-protein ligase LRSAM1): listed by Yuzwa 2016
- Mapt (Microtubule-associated protein tau): listed by NicheNet v1; predicted
- Ncam1 (Neural cell adhesion molecule 1): listed by NicheNet v1; predicted
- Nrg2 (Pro-neuregulin-2, membrane-bound isoform): listed by NicheNet v1; predicted
- Osm (Oncostatin-M): listed by CellTalkDB; PMID 27110918
- Pgf (Placenta growth factor): listed by CellTalkDB; PMID 14764825
- Pik3cb (Phosphatidylinositol 4,5-bisphosphate 3-kinase catalytic subunit beta isoform): listed by NicheNet v1; predicted
- Pla2g2a (Phospholipase A2, membrane associated): listed by ConnectomeDB2025; inferred from the human pair; PMID 28440478
- Postn (Periostin): listed by CellTalkDB; PMID 16702213
- Ptgs2 (Prostaglandin G/H synthase 2): listed by NicheNet v1; predicted
- Ptpn6 (Tyrosine-protein phosphatase non-receptor type 6): listed by LIANA mouse consensus
- Ptprc (Receptor-type tyrosine-protein phosphatase C): listed by NicheNet v1; predicted
- Ptprf (Receptor-type tyrosine-protein phosphatase F): listed by NicheNet v1; predicted
- Ptprt (Receptor-type tyrosine-protein phosphatase T): listed by NicheNet v1; predicted
- Ret (Proto-oncogene tyrosine-protein kinase receptor Ret): listed by NicheNet v1; predicted
- Spink3: listed by LIANA mouse consensus
- Tnfsf12 (Tumor necrosis factor ligand superfamily member 12): listed by CellTalkDB; PMID 24037740
- Trf: listed by NicheNet v1; predicted
- Uba52 (Ubiquitin-ribosomal protein eL40 fusion protein): listed by OmniPath ligrecextra
- Ubg: listed by Cain 2020
- Wnt3 (Proto-oncogene Wnt-3): listed by CellTalkDB; PMID 17374561
- Wnt5a (Protein Wnt-5a): listed by NicheNet v1; predicted
- Yars: listed by NicheNet v1; predicted

Receptor: Egfr
Protein name: Epidermal growth factor receptor